Reaction: Neryl diphosphate <-> Diphosphate + (+)-Limonene (SABIO-RK)

Citrus sinensis: (R)-limonene synthase (EC 4.2.3.20), A0A1C9J6A7. Source: Structural Characterization of Early Michaelis Complexes in the Reaction Catalyzed by (+)-Limonene Synthase from Citrus sinensis Using Fluorinated Substrate Analogues (PMID 28272876).
  - Neryl diphosphate => (+)-Limonene + Diphosphate; cofactor Mn2+; rate law Michaelis-Menten; recombinant; concentration(Mn2+) 0.0004 M, concentration(unknown compound) 2e-08 M, kcat 0.43 ± 0.02 s^-1, concentration(Neryl diphosphate) 1e-06 to 0.0002 M, Km(Neryl diphosphate) 9e-06 ± 2e-06 M, kcat/Km(Neryl diphosphate) 4.7e+04 M^-1 s^-1